A scheme of the putative signaling pathway through which hyperosmotic stress contributes to some of the vascular events in diabetes, based on findings from the present study
High glucose-induced hyperosmolarity contributes to COX-2 expression and angiogenesis: implications for diabetic retinopathy. Rosalinda Madonna, et al. Cardiovasc Diabetol. 2016;15:18. PMC4731895, F9

A scheme of the putative signaling pathway through which hyperosmotic stress contributes to some of the vascular events in diabetes, based on findings from the present study. In the plasma membrane, hyperglycemia activates “osmosensing” structures, such as aquaporin (AQP)-1, which can sense osmolarity changes; and an “osmosignaling” pathway, involving the transcription factor tonicity enhancer binding protein (Ton/EBP), which can transmit the signal towards effector regulatory sites in the nuclei, able to further promote the expression of proinflammatory genes such as adhesion molecules and cycloxygenase (COX)-2
